Reactions of EC class 1.13.99 outside named pathways (BKMS-react)

1. skatole + dioxygen + H2O = indole-3-carbinol + hydrogen peroxide
   enzyme: tryptophan 2'-dioxygenase (EC 1.13.99.3)
   note: natural substrates
   ids: MetaCyc RXN-21811
2. L-tryptophan + dioxygen + H2O + H+ = (2R)-2-hydroxy-2-(indol-3-yl)acetaldehyde + ammonium + CO2 + hydrogen peroxide
   enzyme: tryptophan 2'-dioxygenase (EC 1.13.99.3)
   note: natural substrates
   ids: MetaCyc TRYPTOPHAN-2-DIOXYGENASE-RXN
3. more = more
   enzyme: tryptophan 2'-dioxygenase (EC 1.13.99.3)
   note: natural substrates, generic
   ids: BRENDA BS1440